Pathway figure: TAFs contributes the function of PTPN2 in colorectal carcinogenesis through activating JAK/STAT signaling pathway
Paper: TAFs contributes the function of PTPN2 in colorectal carcinogenesis through activating JAK/STAT signaling pathway. Wei Zhao, et al. Am J Cancer Res. 2021;11(6):3085-3097. PMC8263690, F5

Caption: The mechanism of PTPN2 inhibits metastasis of CRC with TAFs in the JAK/STAT signaling pathway.
